Complex: CNP-MTNR1A complex
Species: Homo sapiens
Database: CORUM
Functions: G protein-coupled receptor signaling pathway
Cell line: HEK 293 cells
Purification: tandem affinity purification
Reference: PMID 17215244

Subunits (2):
- CNP (2',3'-cyclic nucleotide 3' phosphodiesterase): 2',3'-cyclic-nucleotide 3'-phosphodiesterase
- MTNR1A (melatonin receptor 1A): Melatonin receptor type 1A
